Pathway figure: Nicotinamide N-Methyltransferase: An Emerging Protagonist in Cancer Macro(r)evolution
Paper: Nicotinamide N-Methyltransferase: An Emerging Protagonist in Cancer Macro(r)evolution. Richard B. Parsons, et al. Biomolecules. 2021 Oct;11(10):1418. PMC8533529, F1

Caption: Summary of the metabolic changes within tumour cells arising from the Warburg effect. In healthy cells, glucose is taken up and converted into ATP via oxidative phosphorylation. In the tumour cell, mitochondrial oxidation of pyruvate via the Krebs cycle and the mitochondrial respiratory chain is reduced, mediated by increased expression of lactate dehydrogenase A and pyruvate kinase M2 which shuttles pyruvate into lactate production. The loss in ATP synthesis is compensated by increased expression of the glucose transporter and hexokinase expression, which is induced by Akt signalling. The increase in hexokinase activity is supported by the diversion of mitochondrial ATP to hexokinase, mediated by the binding of Akt to mitochondrial porin. Intermediate products of glycolysis are diverted into the pentose phosphate pathway (PPP), which generates the riboside 5-phosphate and NADPH arising from the increased demand for nucleotide synthesis and lipogenesis arising from the increasing tumour mass. Excess lactate is excreted from the cell, acidifying the extracellular environment, and thus promoting the tumour phenotype over non-tumour cells.
